Reaction: S-adenosyl-L-homocysteine (MNXM1102167) + H(+) (MNXM1) + (S)-N-methylcoclaurine (MNXM934) = S-adenosyl-L-methionine (MNXM1363767) + coclaurine (MNXM1370977)
Mass and charge balanced.
Compounds:
- S-adenosyl-L-homocysteine (MNXM1102167; chebi:57856), C14H20N6O5S, charge 0, SMILES NC1=NC=NC2=C1N=CN2[C@@H]1O[C@H](CSCC[C@H]([NH3+])C(=O)[O-])[C@@H](O)[C@H]1O
- H(+) (MNXM1; mnx:PROTON), H, charge 1, SMILES [H+]
- (S)-N-methylcoclaurine (MNXM934; chebi:57993), C18H22NO3, charge 1, SMILES COC1=CC2=C(C=C1O)[C@H](CC1=CC=C(O)C=C1)[NH+](C)CC2
- S-adenosyl-L-methionine (MNXM1363767; chebi:59789), C15H23N6O5S, charge 1, SMILES C[S+](CC[C@H]([NH3+])C(=O)[O-])C[C@H]1O[C@@H](N2C=NC3=C2N=CN=C3N)[C@H](O)[C@@H]1O
- coclaurine (MNXM1370977; chebi:58481), C17H20NO3, charge 1, SMILES COC1=CC2=C(C=C1O)C(CC1=CC=C(O)C=C1)[NH2+]CC2

The same reaction in each source database:
- ModelSEED: S-Adenosyl-L-methionine + Coclaurine = S-Adenosyl-homocysteine + H+ + (S)-N-Methylcoclaurine

Names: (S)-coclaurine-N-methyltransferase; 2.1.1.140-RXN.c; S-adenosyl-L-methionine:(S)-coclaurine-N-methyltransferase
EC numbers: 2.1.1.140 ((S)-coclaurine-N-methyltransferase)
Source identifiers: ModelSEED rxn17413
MetaNetX MNXR195785
